Reaction: alpha-D-ribose 1-phosphate + urate = urate D-ribonucleotide + phosphate
Not balanced or not checked.
Compounds:
- alpha-D-ribose 1-phosphate (MNXM1103205; chebi:57720), C5H9O8P, charge -2, SMILES O=P([O-])([O-])O[C@H]1O[C@H](CO)[C@@H](O)[C@H]1O
- urate (MNXM1105965; chebi:17775), C5H4N4O3, charge 0, SMILES O=C1NC(=O)C2=C(N1)NC(=O)N2
- urate D-ribonucleotide (MNXM22394; chebi:17145), C10H13N4O10P, charge 0, SMILES O=C1NC(=O)C2=C(N1)N([C@@H]1O[C@H](COP(=O)(O)O)[C@@H](O)[C@H]1O)C(=O)N2
- phosphate (MNXM9; chebi:43474), HO4P, charge -2, SMILES [H]OP(=O)([O-])[O-]

The same reaction in each source database:
- ModelSEED: Phosphate + Urate D-ribonucleotide = Urate + Ribose 1-phosphate

Names: urate-ribonucleotide:orthophosphate D-ribosyltransferase; urate-ribonucleoside phosphorylase
EC numbers: 2.4.2.16 (urate-ribonucleoside phosphorylase)
Source identifiers: ModelSEED rxn01915
MetaNetX MNXR134323
